Eupacunolin
KEGG compound C09428

Properties
* Formula: C22H28O8
* Exact mass: 420.1784
* Mol weight: 420.45

Classification
* Phytochemical compounds > Terpenoids > Sesquiterpenoids (C15) > Germacrenes

Cross-references
* CAS: 79491-59-1
* PubChem: 11619
* ChEBI: 4924
* KNApSAcK: C00003267
* J-GLOBAL: J12.043J
